Organisms with evidence: Sphingomonas sp. SYK6
Source: MetaCyc
The source copy stores no step order; order and directions below are inferred from shared metabolites.

Reaction steps:
1. (+)-(αS,βS)-guaiacylglycerol-β-guaiacyl ether + NAD+ => (2S)-3-hydroxy-1-(4-hydroxy-3-methoxyphenyl)-2-(2-methoxyphenoxy)propan-1-one + NADH + H+
   enzyme: (+)-(αS,βS)-guaiacylglycerol-β-guaiacyl ether dehydrogenase [Sphingomonas sp. SYK6], encoded by ligN (C0SUK1), ligL (C0SUJ9)
2. (+)-(αR,βS)-guaiacylglycerol-β-guaiacyl ether + NAD+ => (2S)-3-hydroxy-1-(4-hydroxy-3-methoxyphenyl)-2-(2-methoxyphenoxy)propan-1-one + NADH + H+
   enzyme: (+)-(αR,βS)-guaiacylglycerol-β-guaiacyl ether dehydrogenase [Sphingomonas sp. SYK6], encoded by ligD (Q01198)
3. (2S)-3-hydroxy-1-(4-hydroxy-3-methoxyphenyl)-2-(2-methoxyphenoxy)propan-1-one + glutathione => (2S)-2-(glutathion-S-yl)-3-hydroxy-1-(4-hydroxy-3-methoxyphenyl)propan-1-one + guaiacol
   enzyme: (+)-(βS)-MPHPV β-etherase [Sphingomonas sp. SYK6], encoded by ligF (P30347)
   follows step 1
4. (2S)-2-(glutathion-S-yl)-3-hydroxy-1-(4-hydroxy-3-methoxyphenyl)propan-1-one + glutathione => 3-hydroxy-1-(4-hydroxy-3-methoxyphenyl)propan-1-one + glutathione disulfide
   enzyme: glutathione lyase [Sphingomonas sp. SYK6], encoded by ligG (Q9WXJ9)
5. (-)-(αR,βR)-guaiacylglycerol-β-guaiacyl ether + NAD+ => (2R)-3-hydroxy-1-(4-hydroxy-3-methoxyphenyl)-2-(2-methoxyphenoxy)propan-1-one + NADH + H+
   enzyme: (-)-(αR,βR)-guaiacylglycerol-β-guaiacyl etherdehydrogenase [Sphingomonas sp. SYK6], encoded by ligD (Q01198)
6. (-)-(αS,βR)-guaiacylglycerol-β-guaiacyl ether + NAD+ => (2R)-3-hydroxy-1-(4-hydroxy-3-methoxyphenyl)-2-(2-methoxyphenoxy)propan-1-one + NADH + H+
   enzyme: (-)-(αS,βR)-guaiacylglycerol-β-guaiacyl ether dehydrogenase [Sphingomonas sp. SYK6], encoded by ligN (C0SUK1), ligL (C0SUJ9)
7. (2R)-3-hydroxy-1-(4-hydroxy-3-methoxyphenyl)-2-(2-methoxyphenoxy)propan-1-one + glutathione => (2R)-2-(glutathion-S-yl)-3-hydroxy-1-(4-hydroxy-3-methoxyphenyl)propan-1-one + guaiacol
   enzyme: β-etherase [Sphingomonas sp. SYK6], encoded by ligE (P27457); located in outer membrane (sensu Gram-negative Bacteria)
   follows step 5
8. (2R)-2-(glutathion-S-yl)-3-hydroxy-1-(4-hydroxy-3-methoxyphenyl)propan-1-one + glutathione => 3-hydroxy-1-(4-hydroxy-3-methoxyphenyl)propan-1-one + glutathione disulfide
   no enzyme is linked to this step in the database

Genes (6): ligN, ligL, ligD, ligF, ligG, ligE

Pathway name: guaiacylglycerol-β-guaiacyl ether degradation

Identifier: PWY-6341
Synonyms: guaiacylglycerol-β-guaiacyl ether degradation; GGE degradation
Pathway class: Polymeric Compound Degradation
Expected taxonomic range: Fungi; Bacteria
